Neural circuits for brief social defeat stress and continuous subordination stress
Social stress, therapeutics and drug abuse: Preclinical models of escalated and depressed intake. Klaus A. Miczek, et al. Pharmacol Ther. 2008 Nov;120(2):102-128. PMC2713609, F6

Neural circuits for brief social defeat stress and continuous subordination stress. The ascending DA pathway originating in the ventral tegmental area (VTA) and projecting to themedial prefrontal cortex is inhibited by GABA interneurons which in turn receive input from opioid peptides and CRH, among others. The glutamatergic feedback from PFC and amygdala modulates the DA pathway either directly or by acting on the GABA interneurons. This pathway may be rendered hyperactive as a result of brief social defeat episodes. By contrast, continuous uncontrollable subordination stress activates the serotonergic DRN cells that project to the forebrain, including the PFC. Glutamatergic feedback fromPFC and limbic forebrain modulates the ascending 5-HT projections and it has been proposed that this feedback prevents dysregulation of the 5-HT system.
